Mylk (MGI:MGI:894806)
Organism: Mus musculus
Type: Gene Ontology causal activity model

Annotated activities:
- Mylk acts causally upstream of or within cellular response to potassium ion [PMID 18524939]
- Mylk acts causally upstream of or within cellular response to calcium ion [PMID 18524939]
- Mylk acts causally upstream of or within cellular response to xenobiotic stimulus [PMID 18524939]
Other statements:
- Mylk (located in cell-cell junction) [PMID 23793062]